Curated chemical-gene interactions, Comparative Toxicogenomics Database
Organism: Homo sapiens

The compound results in decreased expression of mRNA:
- ACTA1, DKK1 (PMID 22623647)

The compound results in increased expression of mRNA:
- DEPP1 (PMID 22623647)
- SLC7A11 (PMID 26198647)

Interactions in context:
- NAT1 protein results in increased acetylation of the compound (PMID 15627487)

Effects on cell and tissue processes:
- [Ribavirin affects amine metabolic process] which results in increased abundance of the compound, in Lung, Cell Line, Tumor (PMID 36529159)
- the compound results in increased positive regulation of cell death, in Hep G2 Cells (PMID 28089782)
- the compound results in increased positive regulation of cell death, in Hepatocytes, Cell Line, Tumor (PMID 28089782)

Compound: 4-anisidine (MeSH C013813)
